Automatic matches of the figure's words to Homo sapiens gene names (unchecked): APC, CDH1, CDC20, CCN1, SKP1

Caption: The polyubiquitin Ubi4 is cleaved to generate ubiquitin monomers. Ubiquitin is activated by a ubiquitin-activating enzyme (E1) in an ATP-dependent manner; transferred to a ubiquitin-conjugating enzyme (E2), such as the putative E2 Rad6; and subsequently covalently attached to substrate proteins by a ubiquitin ligase (E3). E3 is responsible for substrate selection and specificity. Addition of a single ubiquitin molecule to a substrate generates monoubiquitinated proteins, whereas multiple rounds of ubiquitination generate multi- or polyubiquitinated proteins. Polyubiquitinated proteins are preferentially targeted to the proteasome for degradation. The Skp1-Cullin-F-box (SCF) complex (consisting of the linker protein Skp1, scaffold protein Cdc53, and F-box protein) and the anaphase-promoting complex/cyclosome (APC/C) complex (including the coactivators Cdc20 and Cdh1) are important for proteasome-mediated turnover of proteins involved in the cell cycle and filamentation. UPP proteins and substrates with known roles in regulating C. albicans filamentation are indicated in bold.
Paper: Functional connections between cell cycle and proteostasis in the regulation of Candida albicans morphogenesis. Saif Hossain, et al. Cell Rep. ;34(8):108781-108781. PMC7971348, F2
Pathway figure: Ubiquitin-proteasome pathway influences proteostasis, the cell cycle, and filamentation
